FAM27C (Homo sapiens): relations recorded in Comparative Toxicogenomics Database

FAM27C is affected by aldehyde [PMID 25014914]; butanal [PMID 26079696]; pentanal [PMID 26079696]; propanal [PMID 26079696]; temozolomide [PMID 31758290]; valproic acid [PMID 26272509, 29154799].